Ortholog: Straboviridae HNH endonuclease
KEGG ortholog K27650

[Functional classification]
* KEGG Orthology (KO) > Not Included in Pathway or Brite > Unclassified: genetic information processing > Viral proteins
